Organism: Homo sapiens

Regulation collected from pathway and interaction resources:
1. Signalling regulators without a cited paper, each activates [this complex]: MAD1L1+MAD2L1 [KEGG-MEDICUS]

Intercellular roles and location: intracellular

Target: BUB1B+BUB3+CDC20+KNL1+MAD2L1
Identifier: complex of O43684_O60566_Q12834_Q13257_Q8NG31